Spermidine degradation in Bacillus subtilis (strain 168)

Class: Amine and polyamine degradation

Member: Spermine/spermidine N(1)-acetyltransferase, gene bltD (BSU26600), UniProt P39909, EC 2.3.1.57
  an alkane-alpha,omega-diamine + acetyl-CoA = an N-acetylalkane-alpha,omega-diamine + CoA + H(+) [RHEA:11116] PMID:10359661
  spermine + acetyl-CoA = N(1)-acetylspermine + CoA + H(+) [RHEA:33099] PMID:10359661
  spermidine + acetyl-CoA = N(1)-acetylspermidine + CoA + H(+) [RHEA:28150] PMID:10359661
  Regulation: Putrescine and N(8)-acetylspermidine are competitive inhibitors of spermidine acetylation.
  Function: Acetylates both spermidine and spermine at primary propyl amine moieties, with spermine being the preferred substrate.
  Evidence for the pathway: curator inference
